One subsystem of Ankrah2021 - Genome scale metabolic model of Drosophila gut microbe Lactobacillus plantarum (BioModels MODEL2002040006), a genome-scale metabolic model of Lactiplantibacillus plantarum: 3 reactions and 7 genes.

1. Alanyl aminopeptidase (cys-gly), EC 3.4.11.18, 3.4.11.15
   Cys-Gly + H2O → L-Cysteine + Glycine  (cytoplasm)
   Genes: LpDm1_2910 or LpDm1_1572

2. GSHPO, EC 1.11.1.9
   2 Reduced glutathione + Hydrogen peroxide → Oxidized glutathione + 2 H2O  (cytoplasm)
   Genes: LpDm1_2220

3. GTHRD, EC 1.8.1.7
   2 Reduced glutathione + NADP+ ⇌ Oxidized glutathione + H+ + NADPH  (cytoplasm)
   Genes: LpDm1_0414 or LpDm1_2426 or LpDm1_1688 or LpDm1_2709

Genes: LpDm1_2910, LpDm1_1572, LpDm1_2220, LpDm1_0414, LpDm1_2426, LpDm1_1688, LpDm1_2709

Subsystem: Glutathione metabolism